MNXR120686: reaction in the MetaNetX namespace

Reaction: 3-Hydroxykynurenic acid (MNXM164240) + H(+) (MNXM1) + NADPH (MNXM738702) = 3-Hydroxyquinaldic acid (MNXM36552) + NADP(+) (MNXM5) + H2O (WATER)
Mass and charge balanced.
Compounds:
- 3-Hydroxykynurenic acid (MNXM164240; chebi:166578), C10H7NO4, charge 0, SMILES O=C(O)C1=C(O)C(=O)C2=C(C=CC=C2)N1
- H(+) (MNXM1; mnx:PROTON), H, charge 1, SMILES [H+]
- NADPH (MNXM738702; chebi:57783), C21H26N7O17P3, charge -4, SMILES NC(=O)C1=CN([C@@H]2O[C@H](COP(=O)([O-])OP(=O)([O-])OC[C@H]3O[C@@H](N4C=NC5=C4N=CN=C5N)[C@H](OP(=O)([O-])[O-])[C@@H]3O)[C@@H](O)[C@H]2O)C=CC1
- 3-Hydroxyquinaldic acid (MNXM36552; keggC:C18621), C10H7NO3, charge 0, SMILES O=C(O)C1=C(O)C=C2C=CC=CC2=N1
- NADP(+) (MNXM5; chebi:58349), C21H25N7O17P3, charge -3, SMILES NC(=O)C1=CC=C[N+]([C@@H]2O[C@H](COP(=O)([O-])OP(=O)([O-])OC[C@H]3O[C@@H](N4C=NC5=C4N=CN=C5N)[C@H](OP(=O)([O-])[O-])[C@@H]3O)[C@@H](O)[C@H]2O)=C1
- H2O (WATER; mnx:WATER), H2O, charge 0, SMILES [H]O[H]
EC numbers: 1.17.1; 1.17.1.-

The same reaction in each source database:
- MetaCyc RXN-17143: 3-hydroxyquinaldate + H2O + NADP+ <= 3-hydroxykynurenate + NADPH + H+
- ModelSEED rxn41522: H2O + NADP + 3-Hydroxyquinaldic acid = NADPH + H+ + 3-hydroxykynurenate
